One subsystem of  (BioModels MODEL2408040003), a genome-scale metabolic model of an unnamed organism: 15 reactions and 14 genes.

reaction | equation | compartment | EC | gene rule | PMID
galactokinase | ATP + D_Galactose → ADP + H + alpha D Galactose 1 phosphate | glycosome | 2.7.1.6 | LdBPK_352790 | -
UDP-sugar pyrophosphorylase (USP) | H + alpha D Galactose 1 phosphate + UTP ⇌ Diphosphate + UDPgalactose | glycosome | 2.7.7.64 | LdBPK_171260 | -
UDPglucose 4-epimerase ((GALE)) | UDPglucose ⇌ UDPgalactose | glycosome | 5.1.3.2 | LdBPK_332430 | -
alpha-glucosidase | H2O + Maltose → 2 alpha D glucose | cytosol | 3.2.1.20 | LdBPK_180090 | -
Raffinose fructohydrolase | H2O + Raffinose → D_Fructose + Melibiose | cytosol | 3.2.1.26 | LdBPK_272290 or LdBPK_040300 or LdBPK_040310 or LdBPK_350640 or LdBPK_231070 | -
a-galactosidase (melibiose) | H2O + Melibiose → D_Galactose + alpha D glucose | cytosol | 3.2.1.20 | LdBPK_180090 | -
Aldehyde reductase (aldol reductase) | H + Nicotinamide adenine dinucleotide phosphate reduced + D_Galactose ⇌ NADP+ + Galactitol | cytosol | 1.1.1.21 | LdBPK_312980 | -
Stachyose fructohydrolase | H2O + Stachyose → D_Fructose + D Gal alpha 1 6D Gal alpha 1 6D Glucose | cytosol | 3.2.1.26 | LdBPK_272290 or LdBPK_040300 or LdBPK_040310 or LdBPK_350640 or LdBPK_231070 | -
alpha-glucoside glucohydrolase | H2O + Sucrose → D_Fructose + alpha D glucose | cytosol | 3.2.1.10, 3.2.1.20 | LdBPK_272290 or LdBPK_040300 or LdBPK_040310 or LdBPK_350640 or LdBPK_231070 | -
Tagatose-6-phosphate kinase | ATP + D Tagatose 6 phosphate → ADP + H + D Tagatose 1 6 biphosphate | glycosome | 2.7.1.144 | LdBPK_252550 | -
UDPgalactopyranose mutase | UDPgalactose ⇌ UDP D galacto 1 4 furanose | cytosol | 5.4.99.9 | LdBPK_180200 | -
dTDPglucose 4-epimerase | dTDPglucose ⇌ dTDP_galactose | glycosome | - | LdBPK_332430 | -
UTP-glucose-1-phosphate uridylyltransferase | H + UTP + D Glucose 1 phosphate ⇌ Diphosphate + UDPglucose | cytosol | 2.7.7.9 | LdBPK_180990 or LdBPK_171260 | -
sucrose-phosphate synthase | D Fructose 6 phosphate + UDPglucose ⇌ H + Sucrose 6 phosphate + UDP | cytosol | 2.4.1.14 | LdBPK_160960 | -
Sucrose 6-phosphate fructohydrolase | H2O + Sucrose 6 phosphate → D_Fructose + alpha D Glucose 6 phosphate | cytosol | 3.2.1.26 | LdBPK_272290 or LdBPK_040300 or LdBPK_040310 or LdBPK_350640 or LdBPK_231070 | -

Genes: LdBPK_312980, LdBPK_352790, LdBPK_180090, LdBPK_171260, LdBPK_272290, LdBPK_040300, LdBPK_040310, LdBPK_350640, LdBPK_231070, LdBPK_252550, LdBPK_180200, LdBPK_332430, LdBPK_180990, LdBPK_160960

Subsystem: *Galactose metabolism